Increased Angiotensin II leads to Increased Ang II type 1 receptor (AT1R)
Key event relationship 2327, AOP-Wiki
Upstream event: Increased Angiotensin II
Downstream event: Increased Ang II type 1 receptor (AT1R)

Part of:
- Hyperactivation of ACE/Ang-II/AT1R axis leading to chronic kidney disease (AOP 384)